BioModels MODEL2207210003: Trares2022 - Crosstalk between the canonical and non-canonical NF-kB pathways, Petri net

Organism: Homo sapiens
Publication: PMID 34688841

Publication: The canonical and non-canonical NF-κB pathways and their crosstalk: A comparative study based on Petri nets. | Trares K, Ackermann J, Koch I | Bio Systems , 1/ 2022 , Volume 211 , pages: 104564 , PubMed ID: 34688841 | Network Aging Research, Heidelberg University, Bergheimer Straße 20, 69115, Heidelberg, Germany; Division of Clinical Epidemiology and Aging Research, German Cancer Research Center, Im Neuenheimer Feld 581, 69120, Heidelberg, Germany. Johann Wolfgang Goethe-University Frankfurt am Main, Faculty of Computer Science and Mathematics, Institute of Computer Science, Dept. of Molecular Bioinformatics, Robert-Mayer-Straße 11-15, 60325, Frankfurt am Main, Germany. | NF-κB is a protein complex that occurs in almost all animal cell types. It regulates the cellular immune responses to stimuli in the nucleus. Dysregulation of NF-κB can cause severe diseases like chronic inflammation, autoimmune diseases or cancer. We modeled the two major pathways leading from the external cellular stimulation of the CD40 receptor to the nuclear translocation of NF-κB dimers, the canonical and non-canonical pathway. Based on literature data, we developed two Petri net models describing these pathways. In a third Petri net, we combined the two models, introducing crosstalk specific in CD40L-stimulated B cells. In terms of structural properties, we checked the Petri nets for their consistency and correctness. To explore differences and similarities, we compared structural properties and the simulation behavior of the models. The non-canonical NF-κB pathway exhibited a more diverse regulation than the canonical pathway. Applying in silico knockout analyses, we were able to quantify the relevance of individual biochemical processes. We predicted interrelationships, e.g., between the synthesis of the protein NF-κB-inducing kinase and the processing of the precursor protein p100. The activation of the transcription factors, p50-RelA and p52-RelB, was affected by most of the knockouts. The results of the in silico knockout were in accordance with experimental studies. The Petri net models provide a basis for further analyses and could be extended to include gene expression, additional pathways, molecular processes, and kinetic data.


Species
- CD40: symbol P0; initial 0; Ensembl ENSG00000101017
- cIAP1_2_ub: symbol P1; initial 0; UniProt Q13490 BIRC2; UniProt Q13489 BIRC3
- CD40L: symbol P2; initial 0; UniProt P29965 CD40LG
- TRAF3: symbol P3; initial 0; UniProt Q13114 TRAF3
- CD40_CD40L: symbol P4; initial 0; Ensembl ENSG00000101017; UniProt P29965 CD40LG
- p100_phos_RelB: symbol P5; initial 0; UniProt Q00653 NFKB2; UniProt Q01201 RELB
- TRAF3_ub: symbol P6; initial 0; UniProt Q13114 TRAF3
- TRAF6: symbol P7; initial 0; UniProt Q9Y4K3 TRAF6
- p100_phos_ub_RelB: symbol P8; initial 0; UniProt Q00653 NFKB2; UniProt Q01201 RELB
- TRAF2: symbol P9; initial 0; UniProt Q12933 TRAF2
- p52_RelB: symbol P10; initial 0; UniProt Q00653 NFKB2; UniProt Q01201 RELB
- CD40_CD40L_TRAF6: symbol P11; initial 0; Ensembl ENSG00000101017; UniProt P29965 CD40LG; UniProt Q9Y4K3 TRAF6
- cIAP1_2: symbol P12; initial 0; UniProt Q13490 BIRC2; UniProt Q13489 BIRC3
- IKK_complex_c: symbol P13; initial 0; UniProt O15111 CHUK; UniProt O14920 IKBKB; UniProt Q9Y6K9 IKBKG
- TAK1: symbol P14; initial 0; UniProt O43318 MAP3K7
- TAK1_activated: symbol P15; initial 0; UniProt O43318 MAP3K7
- IKKalpha: symbol P16; initial 0; UniProt O15111 CHUK
- IKKbeta: symbol P17; initial 0; UniProt O14920 IKBKB
- OTUD7B_TRAF3_ub: symbol P18; initial 0; UniProt Q6GQQ9 OTUD7B; UniProt Q13114 TRAF3
- OTUD7B: symbol P19; initial 0; UniProt Q6GQQ9 OTUD7B
- p100_p50_RelA_c: symbol P20; initial 0; UniProt Q00653 NFKB2; UniProt P19838 NFKB1; UniProt Q04206 RELA
- NEMO: symbol P21; initial 0; UniProt Q9Y6K9 IKBKG
- IKK_complex: symbol P22; initial 0; UniProt O15111 CHUK; UniProt O14920 IKBKB; UniProt Q9Y6K9 IKBKG
- NIK: symbol P23; initial 0; UniProt Q99558 MAP3K14
- IKK_complex_activated: symbol P24; initial 0; UniProt O15111 CHUK; UniProt O14920 IKBKB; UniProt Q9Y6K9 IKBKG
- TRAF3_deg: symbol P25; initial 0; UniProt Q13114 TRAF3
- p50_RelA: symbol P26; initial 0; UniProt P19838 NFKB1; UniProt Q04206 RELA
- NIK_stab: symbol P27; initial 0; UniProt Q99558 MAP3K14
- IkB_p50_RelA: symbol P28; initial 0; UniProt P19838 NFKB1; UniProt P25963 NFKBIA; UniProt Q04206 RELA
- IkB_phos_p50_RelA: symbol P29; initial 0; UniProt P19838 NFKB1; UniProt P25963 NFKBIA; UniProt Q04206 RELA
- IkB: symbol P30; initial 0; UniProt P25963 NFKBIA
- p50_RelA_n: symbol P31; initial 0; UniProt P19838 NFKB1; UniProt Q04206 RELA
- TBK1: symbol P32; initial 0; UniProt Q9UHD2 TBK1
- IkB_phos_ub_p50_RelA: symbol P33; initial 0; UniProt P19838 NFKB1; UniProt P25963 NFKBIA; UniProt Q04206 RELA
- NIK_phos: symbol P34; initial 0; UniProt Q99558 MAP3K14
- IKKalpha_phos_NIK_stab: symbol P35; initial 0; UniProt O15111 CHUK
- p100_phos_ub_p50_RelA_c_: symbol P36; initial 0; UniProt Q00653 NFKB2; UniProt P19838 NFKB1; UniProt Q04206 RELA
- RelB: symbol P37; initial 0; UniProt Q01201 RELB
- p100_phos_p50_RelA_c: symbol P38; initial 0; UniProt Q00653 NFKB2; UniProt P19838 NFKB1; UniProt Q04206 RELA
- p100: symbol P39; initial 0; UniProt Q00653 NFKB2
- TRAF2_ub: symbol P40; initial 0; UniProt Q12933 TRAF2
- p100_RelB: symbol P41; initial 0; UniProt Q00653 NFKB2; UniProt Q01201 RELB
- TRAF2_TRAF3_cIAP1_2: symbol P42; initial 0; UniProt Q12933 TRAF2; UniProt Q13114 TRAF3; UniProt Q13490 BIRC2; UniProt Q13489 BIRC3

Reactions
1. deg_CD40 (consumption): CD40 => (nothing)
2. syn_CD40 (production): (nothing) => CD40
3. syn_CD40L (production): (nothing) => CD40L
4. deg_CD40L (consumption): CD40L => (nothing)
5. form_p100_p50_RelA_c_ (non-covalent binding): p50_RelA + p100 => p100_p50_RelA_c
6. stimulation_ (stimulation): CD40 + CD40L => CD40_CD40L
   PMID 17119127, PMID 15485626, PMID 22969770, PMID 24810049, PMID 21173796, PMID 28580957
7. ub_p100: p100_phos_RelB => p100_phos_ub_RelB
   PMID 16303288, PMID 11239468, PMID 16970925, PMID 15214841
8. TRAF6_recruitment_ (stimulation): CD40_CD40L + TRAF6 => CD40_CD40L_TRAF6
   PMID 17072321, PMID 22969770, PMID 24810049
9. p100_processing_: p100_phos_ub_RelB => p52_RelB
   PMID 22435551, PMID 28580957, PMID 11239468, PMID 16303288
10. syn_TRAF6 (production): (nothing) => TRAF6
11. nuclear_translocation_p52_RelB_ (transport): p52_RelB => (nothing)
   PMID 22435551, PMID 28580957, PMID 11239468
12. deg_TRAF6 (consumption): TRAF6 => (nothing)
13. phos_IKKalpha_c: IKK_complex_c + NIK_stab => IKK_complex_activated
   PMID 22435551
14. TAK1_activation: CD40_CD40L_TRAF6 + TAK1 => CD40 + CD40L + TRAF6 + TAK1_activated
   PMID 22969770
15. syn_TAK1 (production): (nothing) => TAK1
16. deg_TAK1 (consumption): TAK1 => (nothing)
17. syn_IKKalpha (production): (nothing) => IKKalpha
18. IKK_recruitment (stimulation): TAK1_activated + IKKalpha + IKKbeta + NEMO => TAK1 + IKK_complex
   PMID 17072321
19. deg_IKKalpha (consumption): IKKalpha => (nothing)
20. deg_IKKbeta (consumption): IKKbeta => (nothing)
21. syn_IKKbeta (production): (nothing) => IKKbeta
22. deg_NEMO (consumption): NEMO => (nothing)
23. syn_NEMO (production): (nothing) => NEMO
24. phos_IKKbeta: IKK_complex => IKK_complex_activated
   PMID 15371334, PMID 10195894
25. phos_IkB: IKK_complex_activated + IkB_p50_RelA => IKKalpha + IKKbeta + NEMO + IkB_phos_p50_RelA
   PMID 28043969
26. phos_p100_c: p100_p50_RelA_c + IKKalpha_phos_NIK_stab => p100_phos_p50_RelA_c
   PMID 16303288, PMID 11239468, PMID 16970925, PMID 15214841
27. form_IkB_p50_RelA (non-covalent binding): p50_RelA + IkB => IkB_p50_RelA
   PMID 17072321
28. syn_IkB (production): (nothing) => IkB
29. syn_p50_RelA (production): (nothing) => p50_RelA
30. proteasomal_deg__ (consumption): IkB_phos_ub_p50_RelA => p50_RelA_n
   PMID 17072321, PMID 17119127, PMID 18997792
31. ub_IkB_phos: IkB_phos_p50_RelA => IkB_phos_ub_p50_RelA
   PMID 17072321
32. nuclear_translocation_p50_RelA_ (transport): p50_RelA_n => (nothing)
   PMID 17072321, PMID 17119127
33. ub_p100_c: p100_phos_p50_RelA_c => p100_phos_ub_p50_RelA_c_
   PMID 16303288, PMID 11239468, PMID 16970925, PMID 15214841
34. recruitment__ (stimulation): TRAF3 + CD40_CD40L + TRAF2 + cIAP1_2 => TRAF2_TRAF3_cIAP1_2
   PMID 22435551, PMID 18997792
35. self_ub_TRAF2: TRAF2_TRAF3_cIAP1_2 => TRAF2_ub
   PMID 18997792
36. p100_processing_c_: p100_phos_ub_p50_RelA_c_ => p50_RelA_n
   PMID 22435551, PMID 28580957, PMID 11239468, PMID 16303288
37. syn_TRAF3 (production): (nothing) => TRAF3
38. deg_TRAF3 (consumption): TRAF3 => (nothing)
39. ub_cIAP1_2: TRAF2_ub => cIAP1_2_ub
   PMID 18997792
40. ub_TRAF3: cIAP1_2_ub => TRAF3_ub
   PMID 18997792
41. syn_cIAP1_2 (production): (nothing) => cIAP1_2
42. deg_cIAP1_2 (consumption): cIAP1_2 => (nothing)
43. bind_TRAF3_ub (non-covalent binding): TRAF3_ub + OTUD7B => OTUD7B_TRAF3_ub
   PMID 23334419
44. IKK_recruitment_c_ (stimulation): IKKalpha + IKKbeta + NEMO => IKK_complex_c
   PMID 17072321
45. syn_TRAF2 (production): (nothing) => TRAF2
46. deg_TRAF2 (consumption): TRAF2 => (nothing)
47. deg_OTUD7B (consumption): OTUD7B => (nothing)
48. deub_TRAF3: OTUD7B_TRAF3_ub => CD40 + CD40L + TRAF3 + TRAF2 + cIAP1_2 + OTUD7B
   PMID 23334419
49. syn_OTUD7B (production): (nothing) => OTUD7B
50. deg_NIK (consumption): NIK => (nothing)
51. syn_NIK (production): (nothing) => NIK
52. decomp_TRAF3_deg_ (consumption): TRAF3_deg => (nothing)
53. proteasomal_deg_non__ (consumption): TRAF3_ub + NIK => TRAF2 + cIAP1_2 + TRAF3_deg + NIK_stab
54. phos_IKKalpha: IKKalpha + NIK_stab => IKKalpha_phos_NIK_stab
   PMID 22435551
55. deg_TBK1 (consumption): TBK1 => (nothing)
56. deg_NIK_phos (consumption): NIK_phos => TBK1
   PMID 22435551, PMID 23023393
57. phos_NIK: TBK1 + IKKalpha_phos_NIK_stab => NIK_phos
   PMID 22435551, PMID 23023393
58. syn_RelB (production): (nothing) => RelB
59. syn_p100 (production): (nothing) => p100
60. form_p100_RelB (non-covalent binding): RelB + p100 => p100_RelB
61. phos_p100: IKKalpha_phos_NIK_stab + p100_RelB => p100_phos_RelB + IKKalpha + NIK
   PMID 16303288, PMID 11239468, PMID 16970925, PMID 15214841
62. syn_TBK1 (production): (nothing) => TBK1